TNF receptor signaling pathway

Organism: Homo sapiens
Source: NCI-Nature Pathway Interaction Database tnfpathway

Outcomes:
- JNK cascade: activators (+): sTNF-alpha/TNFR1A/MADD {active}
- JNK cascade: activators (+): MKK7 (MAP2K7) {active}
- MAPKKK cascade: activators (+): sTNF-alpha/TNFR1A/MADD {active}

Steps (the source gives no order; links and order are inferred where one step's product is used by another):

Step 1.
Inputs: TNF-alpha [integral to membrane]
Outputs: sTNF-alpha [extracellular region]
Catalyst: TACE (ADAM17)
Where:
  TNF-alpha (as a complex) = complex of 3 TNF-alpha
  sTNF-alpha (as a complex) = complex of 3 sTNF-alpha
Evidence (PubMed): 9034190
Next: step 2

Step 2. Complex assembly
Inputs: sTNF-alpha [extracellular region] + TNFR1A/BAG4 [integral to membrane]
Outputs: sTNF-alpha/TNFR1A {active} [integral to membrane] + BAG4
Where:
  TNFR1A/BAG4 = complex of 3 TNFR1A (TNFRSF1A), BAG4
  sTNF-alpha/TNFR1A {active} = complex of 3 TNFR1A (TNFRSF1A), 3 sTNF-alpha
Evidence (PubMed): 2158863, 9915703
Next: step 26, step 28, step 3

Step 3. Complex assembly
Inputs: TRADD + sTNF-alpha/TNFR1A {active} [integral to membrane]
Outputs: sTNF-alpha/TNFR1A/TRADD {active} [integral to membrane]
Where:
  sTNF-alpha/TNFR1A/TRADD {active} = complex of 3 TNFR1A (TNFRSF1A), TRADD, 3 sTNF-alpha
Evidence (PubMed): 7758105, 9915703
Next: step 4

Step 4. Complex assembly
Inputs: RIP (RIPK1) + sTNF-alpha/TNFR1A/TRADD {active} [integral to membrane] + TRAF2 + 2 STAT1
Outputs: sTNF-alpha/TNFR1A/TRADD/RIP/TRAF2 {active} [integral to membrane] + sTNF-alpha/TNFR1A/TRADD/STAT1 (dimer) {active} [integral to membrane]
Inhibited by: CYLD
Where:
  sTNF-alpha/TNFR1A/TRADD/RIP/TRAF2 {active} = complex of RIP (RIPK1) {ubiquitinylated lysine at 377}, 3 TNFR1A (TNFRSF1A), TRADD, TRAF2 {ubiquitinylated lysine}, 3 sTNF-alpha
  sTNF-alpha/TNFR1A/TRADD/STAT1 (dimer) {active} = complex of 3 TNFR1A (TNFRSF1A), TRADD, 2 STAT1 {O4'-phospho-L-tyrosine at 701, O-phospho-L-serine at 727}, 3 sTNF-alpha
Evidence (PubMed): 12917690, 16543241, 10848577, 16603398, 8565075, 8612133, 12917689, 9915703, 12917691
Next: step 8, step 24, step 32, step 20, step 5

Step 5. Transport
Inputs: sTNF-alpha/TNFR1A/TRADD/RIP/TRAF2 {active} [integral to membrane]
Outputs: sTNF-alpha/TNFR1A/TRADD/RIP/TRAF2 {active} [endosome]
Catalyst: Caveolin-1 (CAV1)
Evidence (PubMed): 15793306, 10187805
Next: step 6, step 18, step 7

Step 6. Complex assembly
Inputs: sTNF-alpha/TNFR1A/TRADD/RIP/TRAF2 {active}
Outputs: sTNF-alpha/TNFR1A/TRADD/TRAF2 {active} + RIP (RIPK1) {inactive, ubiquitinylated lysine}
Location: endosome
Catalyst: RFFL
Where:
  sTNF-alpha/TNFR1A/TRADD/TRAF2 {active} = complex of 3 TNFR1A (TNFRSF1A), TRADD, TRAF2 {ubiquitinylated lysine}, 3 sTNF-alpha
Evidence (PubMed): 18450452
Next: step 15, step 8, step 12

Step 7. Complex assembly
Inputs: sTNF-alpha/TNFR1A/TRADD/RIP/TRAF2 {active} [endosome]
Outputs: sTNF-alpha/TNFR1A/TRADD/TRAF2 {active} [endosome] + RIP (RIPK1) {inactive, ubiquitinylated lysine}
Catalyst: A20 (TNFAIP3)
Evidence (PubMed): 8692885, 15258597
Next: step 15, step 8, step 12

Step 8. Complex assembly
Inputs: FADD + sTNF-alpha/TNFR1A/TRADD/TRAF2 {active} [endosome]
Outputs: sTNF-alpha/TNFR1A/TRADD/TRAF2/FADD {active} [endosome]
Catalyst: sTNF-alpha/TNFR1A/TRADD/STAT1 (dimer) {active} [integral to membrane]
Where:
  sTNF-alpha/TNFR1A/TRADD/TRAF2/FADD {active} = complex of 3 TNFR1A (TNFRSF1A), FADD, TRADD, TRAF2 {ubiquitinylated lysine}, 3 sTNF-alpha
Evidence (PubMed): 8565075, 17024246, 15357952
Next: step 33, step 9

Step 9.
Inputs: ASM (SMPD1)
Outputs: ASM (SMPD1) {active}
Catalyst: sTNF-alpha/TNFR1A/TRADD/TRAF2/FADD {active} [endosome]
Evidence (PubMed): 10026132, 10187805, 7923351
Next: step 10

Step 10.
Inputs: sphingomyelin
Outputs: ceramide
Catalyst: ASM (SMPD1) {active}
Evidence (PubMed): 1313189, 11031259
Next: step 11

Step 11.
Inputs: ceramide
Evidence (PubMed): 11031259

Step 12.
Inputs: Group I GCKs
Outputs: Group I GCKs {active}
Catalyst: sTNF-alpha/TNFR1A/TRADD/TRAF2 {active} [endosome]
Where:
  Group I GCKs = any of GCK (MAP4K2), NESK (NRK), GCKR (MAP4K5), MAP4K4, TNIK, GLK (MAP4K3)
  Group I GCKs {active} = any of GCK (MAP4K2), NESK (NRK), GCKR (MAP4K5), MAP4K4, TNIK, GLK (MAP4K3)
Evidence (PubMed): 9712898, 9405407
Next: step 13

Step 13.
Inputs: MEKK1 (MAP3K1)
Outputs: MEKK1 (MAP3K1) {active, O-phospho-L-threonine at 1400, O-phospho-L-threonine at 1412}
Catalyst: Group I GCKs {active}
Evidence (PubMed): 9712898
Next: step 14

Step 14.
Inputs: MKK7 (MAP2K7)
Outputs: MKK7 (MAP2K7) {active}
Location: cytoplasm
Catalyst: MEKK1 (MAP3K1) {active, O-phospho-L-threonine at 1400, O-phospho-L-threonine at 1412}
Evidence (PubMed): 9384583
Next: JNK cascade

Step 15. Complex assembly
Inputs: ASK1/thioredoxin {inactive}
Outputs: ASK1 (MAP3K5) {active} + thioredoxin (TXN)
Catalyst: sTNF-alpha/TNFR1A/TRADD/TRAF2 {active} [endosome]
Activators (+): the process response to oxidative stress
Where:
  ASK1/thioredoxin {inactive} = complex of thioredoxin (TXN), ASK1 (MAP3K5)
Evidence (PubMed): 9774977, 8974401, 9564042
Next: step 16, step 17

Step 16.
Inputs: MKK7 (MAP2K7)
Outputs: MKK7 (MAP2K7) {active}
Location: cytoplasm
Catalyst: ASK1 (MAP3K5) {active}
Evidence (PubMed): 8974401
Next: JNK cascade

Step 17.
Inputs: MKK3 (MAP2K3)
Outputs: MKK3 (MAP2K3) {active, O-phospho-L-serine at 218, O-phospho-L-threonine at 222}
Catalyst: ASK1 (MAP3K5) {active}
Evidence (PubMed): 8974401
Next: step 19

Step 18.
Inputs: MKK3 (MAP2K3)
Outputs: MKK3 (MAP2K3) {active, O-phospho-L-serine at 218, O-phospho-L-threonine at 222}
Catalyst: sTNF-alpha/TNFR1A/TRADD/RIP/TRAF2 {active} [endosome]
Evidence (PubMed): 9712898, 9639556
Next: step 19

Step 19.
Inputs: MKK3 (MAP2K3) {active, O-phospho-L-serine at 218, O-phospho-L-threonine at 222}
Evidence (PubMed): 10097111, 8974401

Step 20. Complex assembly
Inputs: TAK1/TAB family {active, form 2} + sTNF-alpha/TNFR1A/TRADD/RIP/TRAF2 {active} [integral to membrane]
Outputs: sTNF-alpha/TNFR1A/TRADD/RIP/TRAF2/TAK1/TAB family {active} [integral to membrane]
Where:
  TAK1/TAB family {active, form 2} = complex of TAK1 (MAP3K7), TAB family
  TAB family = any of TAB2, TAB1
  sTNF-alpha/TNFR1A/TRADD/RIP/TRAF2/TAK1/TAB family {active} = complex of RIP (RIPK1) {ubiquitinylated lysine at 377}, TAK1 (MAP3K7) {active}, 3 TNFR1A (TNFRSF1A), TAB family, TRADD, TRAF2 {ubiquitinylated lysine}, 3 sTNF-alpha
Evidence (PubMed): 16260783, 16543241, 16603398
Next: step 21

Step 21. Complex assembly
Inputs: MEKK3 (MAP3K3) + sTNF-alpha/TNFR1A/TRADD/RIP/TRAF2/TAK1/TAB family {active} [integral to membrane]
Outputs: sTNF-alpha/TNFR1A/TRADD/RIP/TRAF2/TAK1/TAB family/MEKK3 {active} [integral to membrane]
Where:
  sTNF-alpha/TNFR1A/TRADD/RIP/TRAF2/TAK1/TAB family/MEKK3 {active} = complex of RIP (RIPK1) {ubiquitinylated lysine at 377}, TAK1 (MAP3K7) {active}, MEKK3 (MAP3K3) {phosphorylated residue}, 3 TNFR1A (TNFRSF1A), TAB family, TRADD, TRAF2 {ubiquitinylated lysine}, 3 sTNF-alpha
Evidence (PubMed): 11429546, 16260783
Next: step 22

Step 22.
Inputs: IKK complex {form 3}
Outputs: IKK complex {active, form 1}
Catalyst: sTNF-alpha/TNFR1A/TRADD/RIP/TRAF2/TAK1/TAB family/MEKK3 {active} [integral to membrane]
Where:
  IKK complex {form 3} = complex of NEMO (IKBKG) {O-phospho-L-serine at 85, ubiquitinylated lysine at 277, ubiquitinylated lysine at 309}, IKK alpha (CHUK), IKK beta (IKBKB)
  IKK complex {active, form 1} = complex of NEMO (IKBKG) {O-phospho-L-serine at 85, ubiquitinylated lysine at 277, ubiquitinylated lysine at 309}, IKK alpha (CHUK), IKK beta (IKBKB)
Evidence (PubMed): 11429546, 10795740, 16260783, 15218148
Next: step 23

Step 23. Complex assembly
Inputs: IKK complex {active, form 1}

Step 24. Complex assembly
Inputs: sTNF-alpha/TNFR1A/TRADD/RIP/TRAF2 {active} [integral to membrane] + Atypical PKCs + p62 (SQSTM1)
Outputs: sTNF-alpha/TNFR1A/TRADD/RIP/TRAF2/p62/Atypical PKCs {active} [integral to membrane]
Where:
  Atypical PKCs = any of PKC iota (PRKCI), PKC zeta (PRKCZ)
  sTNF-alpha/TNFR1A/TRADD/RIP/TRAF2/p62/Atypical PKCs {active} = complex of RIP (RIPK1) {ubiquitinylated lysine at 377}, 3 TNFR1A (TNFRSF1A), p62 (SQSTM1), TRADD, TRAF2 {ubiquitinylated lysine}, Atypical PKCs, 3 sTNF-alpha
Evidence (PubMed): 10356400
Next: step 25

Step 25.
Inputs: NF kappa B1 p50/RelA {form 1}
Outputs: NF kappa B1 p50/RelA {active, form 2} [cytoplasm]
Catalyst: sTNF-alpha/TNFR1A/TRADD/RIP/TRAF2/p62/Atypical PKCs {active} [integral to membrane]
Where:
  NF kappa B1 p50/RelA {form 1} = complex of NF Kappa B1 (NFKB1), RelA
  NF kappa B1 p50/RelA {active, form 2} = complex of NF kappa B1 p50 (NFKB1), RelA {O-phospho-L-serine}
Evidence (PubMed): 11684013, 10356400

Step 26. Complex assembly
Inputs: NSMASE (SMPD2) + FAN (NSMAF) + sTNF-alpha/TNFR1A {active} [integral to membrane]
Outputs: sTNF-alpha/TNFR1A/FAN/NSMASE {active} [integral to membrane]
Where:
  sTNF-alpha/TNFR1A/FAN/NSMASE {active} = complex of NSMASE (SMPD2), 3 TNFR1A (TNFRSF1A), FAN (NSMAF), 3 sTNF-alpha
Evidence (PubMed): 8808629
Next: step 27

Step 27. Complex assembly
Inputs: RACK1 + sTNF-alpha/TNFR1A/FAN/NSMASE {active} [integral to membrane]
Outputs: sTNF-alpha/TNFR1A/FAN/NSMASE/RACK1 {active} [integral to membrane]
Where:
  sTNF-alpha/TNFR1A/FAN/NSMASE/RACK1 {active} = complex of RACK1, NSMASE (SMPD2), 3 TNFR1A (TNFRSF1A), FAN (NSMAF), 3 sTNF-alpha
Evidence (PubMed): 12391233

Step 28. Complex assembly
Inputs: MADD + sTNF-alpha/TNFR1A {active} [integral to membrane]
Outputs: sTNF-alpha/TNFR1A/MADD {active} [integral to membrane]
Where:
  sTNF-alpha/TNFR1A/MADD {active} = complex of 3 TNFR1A (TNFRSF1A), MADD, 3 sTNF-alpha
Evidence (PubMed): 9115275
Next: JNK cascade, MAPKKK cascade

Step 29.
Inputs: TNFR2
Outputs: TNFR2 (cleaved)
Catalyst: TACE (ADAM17)
Where:
  TNFR2 = complex of 3 TNFR2 (TNFRSF1B)
  TNFR2 (cleaved) = complex of 3 TNFR2 (cleaved) (TNFRSF1B)
Evidence (PubMed): 10510344
Next: step 30

Step 30. Complex assembly
Inputs: TNF-alpha [integral to membrane] + TNFR2 (cleaved)
Outputs: TNF-alpha/TNFR2 (cleaved) [integral to membrane]
Where:
  TNF-alpha/TNFR2 (cleaved) = complex of 3 TNFR2 (cleaved) (TNFRSF1B), 3 TNF-alpha
Evidence (PubMed): 8521496
Next: step 31

Step 31. Complex assembly
Inputs: TRAF1/TRAF2 + TNF-alpha/TNFR2 (cleaved) [integral to membrane]
Outputs: TNF-alpha/TNFR2 (cleaved)/TRAF1/TRAF2 {active} [integral to membrane]
Where:
  TRAF1/TRAF2 = complex of TRAF1, TRAF2
  TNF-alpha/TNFR2 (cleaved)/TRAF1/TRAF2 {active} = complex of TRAF1, 3 TNFR2 (cleaved) (TNFRSF1B), TRAF2, 3 TNF-alpha
Evidence (PubMed): 8069916
Next: step 32

Step 32. Complex assembly
Inputs: sTNF-alpha/TNFR1A/TRADD/RIP/TRAF2 {active} [integral to membrane] + TNF-alpha/TNFR2 (cleaved)/TRAF1/TRAF2 {active} [integral to membrane] + cIAP2 (BIRC3) + cIAP1 (BIRC2)
Outputs: sTNF-alpha/TNFR1A/TRADD/RIP/TRAF2/cIAP1/cIAP2 {active} [integral to membrane] + TRAF2 {inactive, ubiquitinylated lysine} + TNF-alpha/TNFR2 (cleaved)/TRAF1/TRAF2/cIAP1/cIAP2 {active} [integral to membrane]
Where:
  sTNF-alpha/TNFR1A/TRADD/RIP/TRAF2/cIAP1/cIAP2 {active} = complex of RIP (RIPK1) {ubiquitinylated lysine at 377}, 3 TNFR1A (TNFRSF1A), TRADD, cIAP2 (BIRC3), TRAF2 {ubiquitinylated lysine}, cIAP1 (BIRC2), 3 sTNF-alpha
  TNF-alpha/TNFR2 (cleaved)/TRAF1/TRAF2/cIAP1/cIAP2 {active} = complex of TRAF1, 3 TNFR2 (cleaved) (TNFRSF1B), cIAP2 (BIRC3), TRAF2, cIAP1 (BIRC2), 3 TNF-alpha
Evidence (PubMed): 8943045, 12077366, 11907583
Next: step 33

Step 33. Complex assembly
Inputs: 2 Caspase 8 (CASP8)
Outputs: Caspase 8 (tetramer) {active}
Catalyst: sTNF-alpha/TNFR1A/TRADD/TRAF2/FADD {active} [endosome]
Inhibited by: sTNF-alpha/TNFR1A/TRADD/RIP/TRAF2/cIAP1/cIAP2 {active} [integral to membrane]
Where:
  Caspase 8 (tetramer) {active} = complex of 2 Caspase 8 p10 (CASP8), 2 Caspase 8 p18 (CASP8)
Evidence (PubMed): 17024246, 15357952, 8681376
Next: step 34

Step 34. Complex assembly
Inputs: Caspase 8 (tetramer) {active}

Members (46): ADAM17, BAG4, BIRC2, BIRC3, CASP8, CAV1, CHUK, CYLD, FADD, IKBKB, IKBKG, MADD, MAP2K3, MAP2K7, MAP3K1, MAP3K3, MAP3K5, MAP3K7, MAP4K2, MAP4K3, MAP4K4, MAP4K5, NFKB1, NRK, NSMAF, PRKCI, PRKCZ, RACK1, RELA, RFFL, RIPK1, SMPD1, SMPD2, SQSTM1, STAT1, TAB1, TAB2, TNF, TNFAIP3, TNFRSF1A, TNFRSF1B, TNIK, TRADD, TRAF1, TRAF2, TXN